Pathway figure: Transcriptomic and Physiological Analyses Reveal Potential Genes Involved in Photoperiod-Regulated Beta-Carotene Accumulation Mechanisms in the Endocarp of Cucumber (Cucumis sativus L.) Fruit
Paper: Transcriptomic and Physiological Analyses Reveal Potential Genes Involved in Photoperiod-Regulated β-Carotene Accumulation Mechanisms in the Endocarp of Cucumber (Cucumis sativus L.) Fruit. Hesbon Ochieng Obel, et al. Int J Mol Sci. 2022 Oct;23(20):12650. PMC9604348, F6
Candidate Homo sapiens genes, from OCR of the figure and alias matching: SLC26A4, PTGDS, HAPLN1, SLC6A8, FRMD7

Caption: A schematic representation of the carotenoid biosynthetic pathway leading to carotenoid accumulation and degradation. The figure shows the expression pattern of each structural gene involved in carotenoid synthesis in XIS during fruit growth stages under photoperiod regimes. The color scale represents re-processed log10 (FPKM) using Pheatmap, representing the relative expression levels. The expression variance for each gene is indicated by colors ranging from low (green) to high (red). Geranylgeranyl diphosphate (GGPP); Phytoene synthase (PSY); Phytoene desaturase (PDS); Zeta-carotene Isomerase (CrtI); Zeta-carotene desaturase (ZDS); Carotene Isomerase (CRTISO); lycopene-β- cyclase (LYB); lycopene-ε- cyclase (LYE); carotenoid β-hydroxylase (CHYB); carotenoid-ε-hydroxylase (CHYE); Zeaxanthin epoxidase (ZEP); Violaxanthin de-epoxidase (VDE); Neoxanthin synthase (NYS); carotenoid cleavage dioxygenase (CCD); 9-cis-epoxycarotenoid dioxygenases (NCEDs); Abscisic acid (ABA).
